Organism: Desulfotalea psychrophila (strain LSv54 / DSM 12343)

Sub-pathway: biotin from 7,8-diaminononanoate
Step 2 of 2: Biotin synthase, gene bioB (DP2549), UniProt Q6AK48, EC 2.8.1.6
  (4R,5S)-dethiobiotin + (sulfur carrier)-SH + 2 reduced [2Fe-2S]-[ferredoxin] + 2 S-adenosyl-L-methionine = (sulfur carrier)-H + biotin + 2 5'-deoxyadenosine + 2 L-methionine + 2 oxidized [2Fe-2S]-[ferredoxin] [RHEA:22060]
  Cofactors: [4Fe-4S] cluster, [2Fe-2S] cluster
  Function: Catalyzes the conversion of dethiobiotin (DTB) to biotin by the insertion of a sulfur atom into dethiobiotin via a radical-based mechanism.
  Evidence for the pathway: by sequence model

Pathway: biotin biosynthesis (cofactor biosynthesis) in Desulfotalea psychrophila (strain LSv54 / DSM 12343).
